cag pathogenicity island protein 18
KEGG ortholog K12103
Symbol: cag18

Pathways
Epithelial cell signaling in Helicobacter pylori infection (map05120)

Modules
Helicobacter pylori pathogenicity signature, cagA pathogenicity island (M00564)

Functional classification
KEGG Orthology (KO) > Brite Hierarchies > Protein families: signaling and cellular processes > Secretion system
Secretion system > Type IV secretion system > Cag pathogenicity island (PAI) protein

Cross-references
TC: 3.A.7.12.1

References
Kutter S et al. Protein subassemblies of the Helicobacter pylori Cag type IV secretion system revealed by localization and interaction studies. J Bacteriol 190:2161-71 (2008) doi:10.1128/JB.01341-07
Fischer W et al. Systematic mutagenesis of the Helicobacter pylori cag pathogenicity island: essential genes for CagA translocation in host cells and induction of interleukin-8. Mol Microbiol 42:1337-48 (2001) doi:10.1046/j.1365-2958.2001.02714.x
